MNXR131189: beta-glucosidase

Reaction: Unknown (MNXM1104963) + beta-D-glucose (MNXM1364060) = C6-4-Nitrobenzo-2-oxa-1,3-diazole-glucosylceramide (MNXM167368) + H2O (WATER)
Not balanced or not checked.
Compounds:
- Unknown (MNXM1104963; sabiorkM:7)
- beta-D-glucose (MNXM1364060; chebi:15903), C6H12O6, charge 0, SMILES OC[C@H]1O[C@@H](O)[C@H](O)[C@@H](O)[C@@H]1O
- C6-4-Nitrobenzo-2-oxa-1,3-diazole-glucosylceramide (MNXM167368; sabiorkM:27521)
- H2O (WATER; mnx:WATER), H2O, charge 0, SMILES [H]O[H]
EC numbers: 3.2.1.21 (beta-glucosidase)

The same reaction in each source database:
- SABIO-RK 12278: H2O + C6-4-Nitrobenzo-2-oxa-1,3-diazole-glucosylceramide = Unknown + beta-D-Glucose
